Pathway figure: Physiological and Transcriptome Analysis Reveal the Underlying Mechanism of Salicylic Acid-Alleviated Drought Stress in Kenaf (Hibiscus cannabinus L.)
Paper: Physiological and Transcriptome Analysis Reveal the Underlying Mechanism of Salicylic Acid-Alleviated Drought Stress in Kenaf (Hibiscus cannabinus L.). Hui Zhang, et al. Life (Basel). 2025 Feb;15(2). PMC11856667, F10
Automatic matches of the figure's words to Homo sapiens gene names (unchecked): MAPK1, MAPK3, MAPK11, MAPK12, MAPK13, MAPK14, MAPK8, MAPK9, MAPK10, NPR1, SARDH, SRL, NR1I2, TBX1, TMEM37

Caption: Signaling pathway of SA resistance to drought stress
